Reaction: loganate (MNXM2252) + [Reduced NADPH---hemoprotein reductase] (MNXM728239) + O2 (MNXM735438) = Secologanate (MNXM5297) + [Oxidized NADPH---hemoprotein reductase] (MNXM729103) + 2 H2O (WATER)
Not balanced or not checked.
Compounds:
- loganate (MNXM2252; chebi:18052), C16H23O10, charge -1, SMILES C[C@@H]1[C@H]2[C@H](O[C@@H]3O[C@H](CO)[C@@H](O)[C@H](O)[C@H]3O)OC=C(C(=O)[O-])[C@H]2C[C@@H]1O
- [Reduced NADPH---hemoprotein reductase] (MNXM728239; keggC:C03024)
- O2 (MNXM735438; chebi:15379), O2, charge 0, SMILES O=O
- Secologanate (MNXM5297; chebi:9075), C16H22O10, charge 0, SMILES C=C[C@H]1[C@H](O[C@@H]2O[C@H](CO)[C@@H](O)[C@H](O)[C@H]2O)OC=C(C(=O)O)[C@H]1CC=O
- [Oxidized NADPH---hemoprotein reductase] (MNXM729103; keggC:C03161)
- H2O (WATER; mnx:WATER), H2O, charge 0, SMILES [H]O[H]

The same reaction in each source database:
- KEGG: Loganate + [Reduced NADPH---hemoprotein reductase] + Oxygen <=> Secologanate + [Oxidized NADPH---hemoprotein reductase] + 2 H2O

Names: loganate,[reduced NADPH---hemoprotein reductase]:oxygen oxidoreductase (ring-cleaving); secologanin synthase
EC numbers: 1.14.19.62 (secologanin synthase)
Source identifiers: KEGG R05833
MetaNetX MNXR149371
